MNXR120178: reaction in the MetaNetX namespace

Reaction: S-adenosyl-L-homocysteine + dechloro-dehydrogriseofulvin + H(+) = S-adenosyl-L-methionine + desmethyl-dehydro-dechlorogriseofulvin
Mass and charge balanced.
EC numbers: 2.1.1

The same reaction in each source database:
- MetaCyc RXN-16545: S-adenosyl-L-methionine + desmethyl-dehydro-dechlorogriseofulvin => dechloro-dehydrogriseofulvin + S-adenosyl-L-homocysteine + H+
- ModelSEED rxn41187: S-Adenosyl-L-methionine + desmethyl-dehydro-dechlorogriseofulvin = S-Adenosyl-homocysteine + H+ + dechloro-dehydrogriseofulvin
